(2S)-4-propylidene-2,3-dihydropyrrole-2-carboxylate (cpd47812) in ModelSEED biochemistry

formula C8H10NO2, charge -1, mass 152.172; SMILES CC/C=C1\C=N[C@H](C(=O)[O-])C1; InChIKey KTLGOFUVPVQNON-NFNQMPKISA-M

MetaCyc CPD-22825

Formed in:
- (2S)-4-(prop-1-en-1-yl)-2,3-dihydro-1H-pyrrole-2-carboxylate <=> H+ + (2S)-4-propylidene-2,3-dihydropyrrole-2-carboxylate (rxn57826)
Consumed in:
- H+ + Reduced-Factor-F420 + (2S)-4-propylidene-2,3-dihydropyrrole-2-carboxylate <=> Oxidized-Factor-F420 + (2S)-4-propylidenepyrrolidine-2-carboxylate (rxn59228)
- H+ + Reduced-Factor-F420 + (2S)-4-propylidene-2,3-dihydropyrrole-2-carboxylate <=> Oxidized-Factor-F420 + (2S)-4-propyl-2,3-dihydro-1H-pyrrole-2-carboxylate (rxn59510)